Organism: Fusobacterium nucleatum subsp. nucleatum (strain ATCC 25586 / DSM 15643 / BCRC 10681 / CIP 101130 / JCM 8532 / KCTC 2640 / LMG 13131 / VPI 4355)

Sub-pathway: 7,8-dihydroneopterin triphosphate from GTP
Step 1 of 1: GTP cyclohydrolase 1, gene folE (FN0071), UniProt Q8RH43, EC 3.5.4.16
  GTP + H2O = 7,8-dihydroneopterin 3'-triphosphate + formate + H(+) [RHEA:17473]
  Evidence for the pathway: by sequence model

Pathway: 7,8-dihydroneopterin triphosphate biosynthesis (cofactor biosynthesis) in Fusobacterium nucleatum subsp. nucleatum (strain ATCC 25586 / DSM 15643 / BCRC 10681 / CIP 101130 / JCM 8532 / KCTC 2640 / LMG 13131 / VPI 4355).
